Pathway: phospholipid metabolism
Organism: Escherichia coli (strain K12 / MC4100 / BW2952)

Class: Lipid metabolism

Member: Phosphate acyltransferase, gene plsX (BWG_0938), UniProt C4ZS30, EC 2.3.1.274
  a fatty acyl-[ACP] + phosphate = an acyl phosphate + holo-[ACP] [RHEA:42292]
  Location: Cytoplasm
  Function: Catalyzes the reversible formation of acyl-phosphate (acyl-PO(4)) from acyl-[acyl-carrier-protein] (acyl-ACP). This enzyme utilizes acyl-ACP as fatty acyl donor, but not acyl-CoA.
  Evidence for the pathway: by sequence model
Member: Glycerol-3-phosphate acyltransferase, gene plsY (BWG_2770), UniProt C4ZQX6, EC 2.3.1.15, 2.3.1.n5
  sn-glycerol 3-phosphate + an acyl-CoA = a 1-acyl-sn-glycero-3-phosphate + CoA [RHEA:15325]
  a fatty acyl-[ACP] + sn-glycerol 3-phosphate = a 1-acyl-sn-glycero-3-phosphate + holo-[ACP] [RHEA:42300]
  Location: Cell inner membrane; Multi-pass membrane protein
  Function: Catalyzes the transfer of an acyl group from acyl-ACP to glycerol-3-phosphate (G3P) to form lysophosphatidic acid (LPA). This enzyme can also utilize acyl-CoA as fatty acyl donor, but not acyl-PO(4).
  Evidence for the pathway: by sequence model
